Reaction: O2 + Gallate <-> 4-Carboxy-2-hydroxyhexa-2,4-dienedioate (SABIO-RK)
Pathways: Benzoate degradation
KEGG Reaction: R03550